Reaction: an mRNA fragment (MNXM19465) = mRNA (MNXM61508)
Not balanced or not checked.

The same reaction in each source database:
- ModelSEED: mRNAs = mRNA-Fragments

Names: ribonuclease IX; 3.1.26.10-RXN.c; poly(U)- and poly(C)-specific endoribonuclease
EC numbers: 3.1.26.10 (ribonuclease IX)
Source identifiers: ModelSEED rxn17826
MetaNetX MNXR174265
